SWI/SNF ATP-dependent chromatin remodeling complex, ACTL6B-ARID1A-SMARCA2 variant
Organism: Mus musculus
Complex Portal accession: CPX-1236
Also called: mammalian SWI/SNF complex; BAF ATP-dependent chromatin remodeling complex; SWI/SNF ATP-dependent chromatin remodelling complex; Brahma complex; SWI/SNF complex; SWItch/Sucrose Non-Fermentable complex; BAF complex; BRG1-associated factors complex; BRM-associated factors complex; mSWI/SNF complex; SWI/SNF-A complex

An ATP-dependent chromatin remodeling complex which is recruited to tissue- and lineage-specific promoters and enhancers of target genes and then alters chromatin structure. The precise process is undefined but the complex appears to reduce the superhelicity of the promoter region DNA around nucleosomes and may produce short DNA loops that are detached from the the nucleosomes, enabling access to the promoter region for a range of transcription factors and the pre-initiation complex (PIC). The complex also plays a role in double-strand break and nucleotide excision repair mechanisms and in the decatenation of newly replicated sister chromatids, a requirement for proper chromosome segregation during mitosis. Also targeted to chromatin by phosphatidylinositol-4,5-bisphosphate which promotes the complex binding to actin filaments. The complex additionally interacts with a range of nuclear receptors and the vitamin D receptor (Vdr, P48281) via Smarcd subunits. Regulates cell differentiation in several lineages, such as T cells and myocytes, and specific variants exist in embryonic stem cells (esBAF) and neuronal progenitor cells (npBAF). Acts as transcriptional repressor of neuronal genes in non-neuronal cells by interacting with the REST repressor complex and histone deacetylases (HDACs). In this variant of the complex transcriptional repression is probably driven by the presence of the Arid1a subunit. The SWI/SNF complexes have been reported as consisting of 8 to 14 subunits. It is likely that the two ATPases, Smarca2/Brm (this complex) and Smarca4/Brg1 (CPX-1237) do not co-occur in the same complex. Smarcd1 (Baf60a) and Smarcd2 (Baf60b) also may not co-occur. The following proteins may be associated with SWI/SNF (BAF) complex variants, with one or more from each family present in any given complex: Dpf2/Baf45d (Q61103), Brd9 (Q3UQU0), Ss18 (Q62280), Bcl11a (Q9QYE3), Bcl11b (Q99PV8), Bcl7a (Q9CXE2), Bcl7b (Q921K9), BCL7C (O08664). Mutations in several subunits affect tissue and developmental processes such as nervous system and cardiac development and maintenance of pluripotency resulting in tumorigenesis or the development of intellectual disorders.

Properties: MW approximately 2 MDa. May contain 2 instances of each subunit as calculated total MW for all subunits is approximately 1 MDa. While the complex is recruited to chromatin by lineage-specific transcription factors it also binds directly to the DNA via several of its subunits, such as Arid1a, Smarcb1 and Smarce1. Smarce1 also has DNA binding-bending activity.

Gene Ontology: regulation of G1/S transition of mitotic cell cycle (GO:2000045); positive regulation of double-strand break repair (GO:2000781); regulation of nucleotide-excision repair (GO:2000819); brahma complex (GO:0035060); chromatin remodeling (GO:0006338); double-stranded DNA binding (GO:0003690); ATPase activity (GO:0016887); chromatin (GO:0000785); regulation of mitotic metaphase/anaphase transition (GO:0030071); ATP binding (GO:0005524); DNA binding, bending (GO:0008301); phosphatidylinositol-4,5-bisphosphate binding (GO:0005546); positive regulation of cell differentiation (GO:0045597); positive regulation of T cell differentiation (GO:0045582); regulation of transcription from RNA polymerase II promoter (GO:0006357); regulation of G0 to G1 transition (GO:0070316); positive regulation of myoblast differentiation (GO:0045663); ATPase-dependent chromatin remodeler activity (GO:0140658)

Components:
- Arid1a (AT-rich interactive domain-containing protein 1A, UniProt A2BH40)
- Smarce1 (SWI/SNF-related matrix-associated actin-dependent regulator of chromatin subfamily E member 1, UniProt O54941)
- Actb (Actin, cytoplasmic 1, UniProt P60710)
- Smarcc1 (SWI/SNF complex subunit SMARCC1, UniProt P97496)
- Smarcd1 (SWI/SNF-related matrix-associated actin-dependent regulator of chromatin subfamily D member 1, UniProt Q61466)
- Smarca2 (SWI/SNF-related matrix-associated actin-dependent regulator of chromatin subfamily A member 2, UniProt Q6DIC0)
- Smarcd3 (SWI/SNF-related matrix-associated actin-dependent regulator of chromatin subfamily D member 3, UniProt Q6P9Z1)
- Smarcc2 (SWI/SNF complex subunit SMARCC2, UniProt Q6PDG5)
- Smarcd2 (SWI/SNF-related matrix-associated actin-dependent regulator of chromatin subfamily D member 2, UniProt Q99JR8)
- Actl6b (Actin-like protein 6B, UniProt Q99MR0)
- Smarcb1 (SWI/SNF-related matrix-associated actin-dependent regulator of chromatin subfamily B member 1, UniProt Q9Z0H3)

EC: 3.6.4
Evidence: biological system reconstruction evidence based on inference from background scientific knowledge used in manual assertion (ECO:0005547)
References: PMID 11790558, PMID 18809673, PMID 23644491, PMID 11073988, PMID 9843504, PMID 28408647, PMID 10884406, PMID 9845365, PMID 12620226